Organism: Pseudomonas aeruginosa PAO1
Location: Cytoplasmic
General function: cellular amino acid metabolic process, tyrosine biosynthetic process, L-phenylalanine catabolic process, aromatic amino acid family metabolic process, oxidation-reduction process
Specific function: phenylalanine 4-monooxygenase activity, oxidoreductase activity, acting on paired donors, with incorporation or reduction of molecular oxygen, reduced pteridine as one donor, and incorporation of one atom of oxygen, iron ion binding, monooxygenase activity

## Reactions
tetrahydrobiopterin + L-phenylalanine + oxygen => L-tyrosine + 4α-hydroxy-tetrahydrobiopterin

## Gene Ontology
Function: phenylalanine 4-monooxygenase activity; oxidoreductase activity, acting on paired donors, with incorporation or reduction of molecular oxygen, reduced pteridine as one donor, and incorporation of one atom of oxygen; iron ion binding; monooxygenase activity
Process: cellular amino acid metabolic process; tyrosine biosynthetic process; L-phenylalanine catabolic process; aromatic amino acid family metabolic process; oxidation-reduction process

Protein: phenylalanine-4-hydroxylase phenylalanine 4-monooxygenase (phhA, PA0872)